Pathway figure: Plant polysaccharides with anti-lung injury effects as a potential therapeutic strategy for COVID-19
Paper: Plant polysaccharides with anti-lung injury effects as a potential therapeutic strategy for COVID-19. Peng Huang, et al. Front Pharmacol. 2022;13:982893. PMC9631787, F1
Automatic matches of the figure's words to Homo sapiens gene names (unchecked): ACE2, TGFBI, SMAD3, SMAD2, MYD88, ATF6, MPO

Caption: Inflammation mechanisms of plant polysaccharides against lung injury. COVID-19 induces lung inflammation via ACE2 (angiotensin-converting enzyme II) receptor-mediated endocytosis into the airway epithelium. Plant polysaccharides have potential regulatory effects on MUC5AC expression, goblet cell differentiation, mucus secretion, and expiratory volume in 1 s percent predicted (FEV1% pred). In the TLR4/NF-κB signaling pathway, inflammatory cytokines can be affected by plant polysaccharides via targeting NF-κB. Plant polysaccharides could improve airway inflammation through the modulation of PERK, ATF6, and CHOP. Plant polysaccharides could decrease neutrophil levels and restrain NET formation. The TGF-β1 pathway can be regulated by plant polysaccharide.
